Liquid biopsy to detect resistance mutations against anti-epidermal growth factor receptor therapy in metastatic colorectal cancer
Liquid biopsy to detect resistance mutations against anti-epidermal growth factor receptor therapy in metastatic colorectal cancer. Guillermo Valenzuela, et al. World J Gastrointest Oncol. 2022 Sep 15;14(9):1654-1664. PMC9516650, F1

Main acquired resistance mutations detected by liquid biopsy. Key acquired resistance mutations are associated with the epidermal growth factor receptor (EGFR) pathway. Other mutations or amplifications in tyrosine kinase receptors, such as HER2/ERBB2 or MET, can potentially lead to resistance to anti-EGFR therapy. 1Indicate acquired resistance mutations, as reported in previous studies. EGFR: Epidermal growth factor receptor.

Text mining of the figure suggests these Homo sapiens genes: KRAS, EGFR, PIK3CA, BRAF, RAF1, MTOR
